Candidate Homo sapiens genes, from OCR of the figure and alias matching: GSK3B, PIK3CB, PRKAB2, PIK3CD, PIK3CG, AKT3, PRKAG3, PIK3R3, PRKAG1, PIK3CA, IRS4, PRKAA1, IRS1, PRKAB1, PRKAG2, IRS2, PRKAA2, PIN1, AKT2, MAPT, PIK3R4, PIK3R6, PIK3R5, AKT1

Caption: Pin1 in the metabolic pathway acts as a negative regulator of AMPK and modulates the Akt active form. Insulin promotes neuronal cytoskeletal dynamics via Akt phosphorylation. Activation of insulin signaling leads usually to activation of phosphatidyl-inositol-3-kinase/Akt (PI3K/Akt) pathway. After being activated through its phosphorylation mainly at Thr308 residue, Akt phosphorylates glycogen synthase kinase-3β (GSK-3β) at Ser9 and inactivates GSK-3β kinase activity. GSK-3β is also the major protein kinase regulating tau phosphorylation in the brain. Pin1 modulates all these players involved in the signaling cascade.
Paper: Pin1 Modulation in Physiological Status and Neurodegeneration. Any Contribution to the Pathogenesis of Type 3 Diabetes?. Marzia Bianchi, et al. Int J Mol Sci. 2018 Aug;19(8):2319. PMC6121450, F3
Pathway figure: Pin1 in the metabolic pathway acts as a negative regulator of AMPK
